CHTF18: pathway-derived functional interactions
Reactome functional interaction network. Organism: Homo sapiens.

- CHTF18 is functionally linked, without direction, to [same complex, shared input] CHTF8, DSCC1, RFC2, RFC3, RFC4, RFC5.